Taurochenodeoxycholic Acid
Homo sapiens, Comparative Toxicogenomics Database, MeSH D013655

Interactions in context:
- CYP3A4 protein results in increased hydroxylation of Taurochenodeoxycholic Acid (PMID 36473578)
- Taurochenodeoxycholic Acid inhibits the reaction [Cholera Toxin results in increased expression of HGF protein] (PMID 15802798)
- SLC10A1 protein results in increased uptake of Taurochenodeoxycholic Acid (PMID 34079822)
- Sodium deficiency inhibits the reaction [SLC10A1 protein results in increased uptake of Taurochenodeoxycholic Acid] (PMID 34079822)
- SLC10A2 protein results in increased uptake of Taurochenodeoxycholic Acid (PMID 34079822)
- Sodium deficiency inhibits the reaction [SLC10A2 protein results in increased uptake of Taurochenodeoxycholic Acid] (PMID 34079822)
- Fidaxomicin inhibits the reaction [[SLC51A protein binds to SLC51B protein] which results in increased uptake of Taurochenodeoxycholic Acid] (PMID 32294204)
- [SLC51A protein binds to SLC51B protein] which results in increased uptake of Taurochenodeoxycholic Acid (PMID 32294204)
- troglitazone sulfate inhibits the reaction [[SLC51A protein binds to SLC51B protein] which results in increased uptake of Taurochenodeoxycholic Acid] (PMID 32294204)
- SLCO1B1 protein results in increased transport of Taurochenodeoxycholic Acid (PMID 29933103)
- SLCO1B1 SNP results in increased abundance of Taurochenodeoxycholic Acid (PMID 22022402)

Effects on cell and tissue processes:
- [deoxynivalenol affects bile acid and bile salt transport] which results in decreased transport of Taurochenodeoxycholic Acid, in Caco-2 Cells (PMID 35224661)
- [perfluorooctane sulfonic acid affects bile acid biosynthetic process] which results in decreased abundance of and results in decreased secretion of Taurochenodeoxycholic Acid, in Liver, Cell Line, Tumor (PMID 32253466)
- [perfluorooctanoic acid affects bile acid biosynthetic process] which results in decreased abundance of and results in decreased secretion of Taurochenodeoxycholic Acid, in Liver, Cell Line, Tumor (PMID 32253466)
- [[Bosentan affects bile acid metabolic process] which results in decreased abundance of Bile Acids and Salts] which results in decreased abundance of Taurochenodeoxycholic Acid, in Liver, Cell Line, Tumor, Intracellular Space (PMID 35724847)
- [Bosentan affects bile acid metabolic process] which results in decreased abundance of Taurochenodeoxycholic Acid, in Liver, Cell Line, Tumor, Intracellular Space (PMID 35724847)
- [Ethanol affects bile acid metabolic process] which results in increased abundance of Taurochenodeoxycholic Acid, in Hepatocytes, Cell Line, Tumor (PMID 35149083)
- [[Lopinavir affects bile acid metabolic process] which results in decreased abundance of Bile Acids and Salts] which results in decreased abundance of Taurochenodeoxycholic Acid, in Liver, Cell Line, Tumor, Intracellular Space (PMID 35724847)
- [Lopinavir affects bile acid metabolic process] which results in decreased abundance of Taurochenodeoxycholic Acid, in Liver, Cell Line, Tumor, Intracellular Space (PMID 35724847)
- [aristolochic acid I affects cellular metabolic process] which results in increased abundance of Taurochenodeoxycholic Acid, in Kidney, Cell Line (PMID 33212167)
- [Tobramycin affects cellular response to bile acid] results in decreased transport of [Taurocholic Acid co-treated with Taurochenodeoxycholic Acid co-treated with Glycocholic Acid co-treated with Glycochenodeoxycholic Acid], in Caco-2 Cells (PMID 36889625)
- [Tobramycin affects cellular response to bile acid] which results in decreased transport of Taurochenodeoxycholic Acid, in Caco-2 Cells (PMID 36889625)
- [[Bile Acids and Salts co-treated with Isoniazid] results in increased import across plasma membrane] which results in increased uptake of Taurochenodeoxycholic Acid, in Hepatocytes, Cell Line, Tumor (PMID 32673658)
- [[Polystyrenes results in increased abundance of Microplastics] which affects metabolic process] which results in increased abundance of Taurochenodeoxycholic Acid, in Liver, Epithelial Cells, Cell Line, Transformed (PMID 38065500)
- [perfluoro-n-nonanoic acid results in increased positive regulation of bile acid metabolic process] which results in increased abundance of Taurochenodeoxycholic Acid, in Liver (PMID 34627976)
- [perfluorooctane sulfonic acid results in increased positive regulation of bile acid metabolic process] which results in increased abundance of Taurochenodeoxycholic Acid, in Liver (PMID 34627976)
- [perfluorooctanoic acid results in increased positive regulation of bile acid metabolic process] which results in increased abundance of Taurochenodeoxycholic Acid, in Liver (PMID 34627976)
- [shuanghuang shengbai affects steroid metabolic process] which affects the abundance of Taurochenodeoxycholic Acid, in Lung, Cell Line, Tumor, Serum (PMID 36933457)
